Possible Homo sapiens genes, matched automatically to the figure's text: CD2AP, BCR, VASP, GSK3B, DYRK1A, HIPK1, CDK3

Caption: Identification of a Bcr-Abl kinase signature. (A) A pathway diagram of the 16 common proteins from with cellular localization is shown. The proteins without highlighting were found in the Bcr-Abl–containing cells and U937 cells and were therefore not considered part of a signature for Bcr-Abl. The 6 signature proteins with a previous link to Bcr-Abl were highlighted in green (Abl, Bcr, Cbl, SHIP-2, Shc, and VASP). The signature proteins not previously identified in Bcr-Abl signaling are highlighted in blue (CD2AP and GRF1). (B) Expression of 2 novel human signature proteins in Bcr-Abl–containing (BV173 and K562) and control (EoL-1) cells was confirmed by Western blotting using antibodies to total CD2AP and VASP. (C) Phosphorylation in Bcr-Abl–containing cells was validated using antiphosphotyrosine immunoprecipitation followed by Western blotting using total CD2AP or VASP antibodies. Immunoblotting for p-cdc2 (Y15) was used to control for the efficiency of the phosphotyrosine immunoprecipitation because this site is ubiquitously phosphorylated in cell lines.
Paper: A common phosphotyrosine signature for the Bcr-Abl kinase. Valerie L. Goss, et al. Blood. 2006 Jun 15;107(12):4888-4897. PMC1895816, F2
Pathway figure: Identification of a Bcr-Abl kinase signature
